A glycan

Properties:
  Mass: 1055 (Cer)
  Composition: (Gal)3 (Glc)1 (GlcNAc)2 (Cer)1

The glycan described above: LA1
KEGG glycan G00986
Also called: (Gal)3 (Glc)1 (GlcNAc)2 (Cer)1

Cross-references:
  CCSD
  GlyTouCan: G81229DT
  JCGGDB: JCGG-STR003495
  LipidBank: GSG1348
